Curated chemical-gene interactions, Comparative Toxicogenomics Database (part 2 of 9)
Organism: Mus musculus

- Srrm2, Stab1, Stub1, Supv3l1, Szrd1, Tafa5, Tat, Tgm5, Thpo, Tlr4, Tmem185b, Tmem45a, Tnni1, Tpgs1, Tpi1, Trim63, Trim7, Trim72, Trpa1, Tspan9, Unk, Usp4, Usp44, Vamp8, Wdr82, Ypel5, Zdhhc19, Zfp326, Zscan20 (PMID 28392331)

The compound results in increased methylation of exon:
- Abtb3, Acot7, Adh7, Adprhl1, Alpk3, Aprt, Armc3, As3mt, Avpr1a, Axin2, Bcl3, Cacna1g, Cavin1, Ccdc177, Ccdc87, Ccn1, Cgn, Chst3, Cib1, Cldn10, Cma1, Cntn2, Cntrob, Col6a3, Colec12, Corin, Csn1s1, Cspg5, Cyp2s1, Cyp4f18, D2hgdh, Dab2ip, Dcun1d1, Dhps, Dlg1, Dnajc21, Dnajc5, Dst, Dus3l, Ecel1, F2rl3, Firrm, Fkbp6, Fmod, Frem3, Ftcd, Gal3st3, Galnt5, Gas2l1, Gcnt2, Gpatch2, Gpx2, Hcn3, Hdc, Hsd17b8, Ift122, Igfbpl1, Irs1, Isg20, Ism1, Itgb3, Klhl41, Klk10, Kng1, Ldhd, Lmna, Lrp2bp, Lrrfip2, Lrriq1, Lsm2, Ltbr, Magee1, Mamstr, Man2a2, Mavs, Mesp2, Mpst, Mroh2b, Myh15, Myo18b, Nav3, Naxd, Nhlrc1, Notch3, Nyap1, Oasl1, Or9s15, Ormdl3, Otog, Pard3, Pde6a, Pdzph1, Pi16, Plaat5, Plpp1, Pnoc, Pom121l2, Proser2, Prrc2a, Psd2, Qdpr, Ric8a, Riox2, Rnf128, Rpp25l, Ryr3, Slc23a1, Slc25a41, Slco4a1, Spata31d1a, Spata31d1d, Spire1, Sptbn4, Sumo3, Tbx19, Tex47, Tigd5, Tinagl1, Tmem151b, Tmem98, Tmprss3, Tnfrsf11a, Tsc2, Ttc16, Tvp23b, Unc13d, Usp25, Usp40, Utrn, Virma, Vmn2r80, Vnn1, Wdr81, Zfp777, Zp3, Zyx (PMID 28392331)

The compound results in increased methylation of 3' UTR:
- Akap5, Aldh9a1, Arf2, Ark2c, Arpp21, Bend4, C1ql1, Celf4, Cpn2, Cyb561d1, Cybrd1, Cyp26b1, Dcun1d3, Disp3, Doc2b, Dpy19l1, Edar, Elfn2, Fgfr2, Gfra3, Gjc2, Il20rb, Kcna6, Lhfpl1, Lrrc3, Map3k9, Nfatc2, Npas4, Ntrk2, Phyhip, Rgs9, Rhoh, S1pr3, Slc35d3, Slc36a1, Sox12, Spesp1, Tacr2, Tbc1d30, Tmem130, Tmem151b, Tmem154, Trhr, Vipr1, Wfdc5, Zfp36l2 (PMID 28392331)

The compound results in decreased methylation of promoter:
- Apba2, Arl6ip5, Batf, Bcar1, C1qtnf3, Cd3e, Cdkl4, Clcf1, Disp1, Emp2, Ep400, Ghr, Gnasas1, Henmt1, Hsd3b7, Ifi35, Il2, Il2rb, Lag3, Lcn5, Mark2, Mir7058, Mplkipl1, Mtf2, Ncoa7, Nhlrc1, Nudt17, Oca2, Otub2, P2ry10b, Ppm1e, Rptoros, Mnmip1, Slfn5os, Slitrk1, Spata16, Spata25, Tlr1, Tm7sf2, Tspan2, Vav1, Vwa3a, Zc4h2, Zfp335 (PMID 28392331)

The compound results in decreased methylation of enhancer:
- Adam1a, Atoh8, Bank1, Cacna1e, Capn3, Cdhr3, Cldn4, Dennd4b, Diaph3, Entrep3, Fam163b, Gpr161, Ighmbp2, Ino80e, Kcnh3, Kdm2b, Mertk, Slc60a2c, Mns1, Neurl3, Nodal, Or4c3, Parp11, Patz1, Pou2af1, Rgs10, Rnf112, Rnf167, Rrp1b, S1pr1, Slc23a4, Specc1, Stk17b, Tm4sf5, Tnfrsf1b, Trim66, Zfp280b (PMID 28392331)

The compound results in decreased methylation of exon:
- Acsl5, Actr3, B3gat3, Bcl2l1, Cd63, Cfap44, Cnot6l, Lclat1, M1ap, Mboat4, Myo1a, Myo6, Nudt17, Otoa, Pcdha6, Prdm2, Rchy1, Sh3kbp1, Slc20a1, Tmem59 (PMID 28392331)

The compound results in increased methylation of 5' UTR:
- Acsl6, Adgrg1, Calhm2, Cdh22, Clec1a, Col16a1, Fam217a, Gys2, Lrrc9, Mat1a, Megf8, Mest, Phactr2, Podn, Ppp1r13l, Pttg1, Sparc, Synpo (PMID 28392331)

The compound results in decreased methylation of 3' UTR:
- Actb, Atp10a, Btg1, Foxi2, Foxl1, Neu4, Parp16, Rcn1, Slc7a11, Spcs3, Stc1, Tmsb4x, Ypel1 (PMID 28392331)

The compound results in increased expression of protein:
- Atm, Mmp2, Zeb1 (PMID 31212022)
- Cyp19a1, Cyp1b1 (PMID 38227285)
- Ifng, Il17a (PMID 32308655)
- Plin1 (PMID 34520170)
- Ptgs2 (PMID 39921026)

The compound results in decreased expression of protein:
- Cp, Gpx4, Ocln, Tjp1 (PMID 39921026)
- Sirt1, Sirt3 (PMID 27923775)
- Cyp19a1 (PMID 29029336)
- Nampt (PMID 34520170)

The compound affects the activity of protein:
- Ahr, Ar (PMID 18294747)

The compound affects the expression of mRNA:
- Ppargc1a (PMID 27923775)
- Sirt7 (PMID 31016965)

The compound results in decreased phosphorylation of protein:
- Akt1 (PMID 33395283)

The compound results in decreased methylation of 5' UTR:
- Ampd3 (PMID 28392331)

The compound affects the methylation of exon:
- Carns1 (PMID 28392331)

The compound results in increased acetylation of protein:
- Ctnnb1 (PMID 27923775)

The compound binds to protein:
- Esr1 (PMID 19913605)

The compound results in increased phosphorylation of protein:
- H2ax (PMID 36756972)

The compound results in increased methylation of gene:
- Zfyve21 (PMID 28392331)

Interactions in context:
- [diethyl phthalate co-treated with Diethylhexyl Phthalate co-treated with diisononyl phthalate co-treated with Dibutyl Phthalate co-treated with diisobutyl phthalate co-treated with the compound] affects the expression of A mRNA (PMID 39150890)
- [diethyl phthalate co-treated with Diethylhexyl Phthalate co-treated with diisononyl phthalate co-treated with Dibutyl Phthalate co-treated with diisobutyl phthalate co-treated with the compound] affects the expression of ABCA1 mRNA (PMID 39150890)
- [diethyl phthalate co-treated with Diethylhexyl Phthalate co-treated with diisononyl phthalate co-treated with Dibutyl Phthalate co-treated with diisobutyl phthalate co-treated with the compound] affects the expression of ABCG1 mRNA (PMID 39150890)
- [bisphenol A co-treated with Diethylhexyl Phthalate co-treated with Dibutyl Phthalate co-treated with the compound co-treated with diethyl phthalate co-treated with di-n-octyl phthalate co-treated with diisodecyl phthalate co-treated with diisononyl phthalate] results in increased expression of ABCG5 mRNA (PMID 35739755)
- [diethyl phthalate co-treated with Diethylhexyl Phthalate co-treated with diisononyl phthalate co-treated with Dibutyl Phthalate co-treated with diisobutyl phthalate co-treated with the compound] affects the expression of ACAA2 mRNA (PMID 39150890)
- [1-Methyl-3-isobutylxanthine co-treated with the compound co-treated with INS protein] results in increased expression of ACACA protein (PMID 26820058)
- [bisphenol A co-treated with Diethylhexyl Phthalate co-treated with Dibutyl Phthalate co-treated with the compound co-treated with diethyl phthalate co-treated with di-n-octyl phthalate co-treated with diisodecyl phthalate co-treated with diisononyl phthalate] results in increased expression of ACACA mRNA (PMID 35739755)
- [the compound co-treated with Dietary Fats] results in increased expression of ACACA mRNA (PMID 32905190)
- [bisphenol A co-treated with Diethylhexyl Phthalate co-treated with Dibutyl Phthalate co-treated with the compound co-treated with diethyl phthalate co-treated with di-n-octyl phthalate co-treated with diisodecyl phthalate co-treated with diisononyl phthalate] results in increased expression of ACLY mRNA (PMID 35739755)
- [Dibutyl Phthalate co-treated with Diethylhexyl Phthalate co-treated with the compound] results in decreased expression of ACOT2 protein (PMID 38995844)
- [bisphenol A co-treated with Diethylhexyl Phthalate co-treated with Dibutyl Phthalate co-treated with the compound co-treated with diethyl phthalate co-treated with di-n-octyl phthalate co-treated with diisodecyl phthalate co-treated with diisononyl phthalate] results in decreased expression of ACOX1 mRNA (PMID 35739755)
- [diethyl phthalate co-treated with Diethylhexyl Phthalate co-treated with diisononyl phthalate co-treated with Dibutyl Phthalate co-treated with diisobutyl phthalate co-treated with the compound] affects the expression of ACSBG1 mRNA (PMID 39150890)
- [diethyl phthalate co-treated with Diethylhexyl Phthalate co-treated with diisononyl phthalate co-treated with Dibutyl Phthalate co-treated with diisobutyl phthalate co-treated with the compound] affects the expression of ACSF2 mRNA (PMID 39150890)
- [diethyl phthalate co-treated with Diethylhexyl Phthalate co-treated with diisononyl phthalate co-treated with Dibutyl Phthalate co-treated with diisobutyl phthalate co-treated with the compound] affects the expression of ACSS1 mRNA (PMID 39150890)
- [bisphenol A co-treated with Diethylhexyl Phthalate co-treated with Dibutyl Phthalate co-treated with the compound co-treated with diethyl phthalate co-treated with di-n-octyl phthalate co-treated with diisodecyl phthalate co-treated with diisononyl phthalate] results in increased expression of ACTA2 mRNA (PMID 35739755)
- [bisphenol A co-treated with Diethylhexyl Phthalate co-treated with Dibutyl Phthalate co-treated with the compound co-treated with diethyl phthalate co-treated with di-n-octyl phthalate co-treated with diisodecyl phthalate co-treated with diisononyl phthalate] results in increased expression of ACTA2 protein (PMID 35739755)
- [diethyl phthalate co-treated with Diethylhexyl Phthalate co-treated with Dibutyl Phthalate co-treated with diisononyl phthalate co-treated with diisobutyl phthalate co-treated with the compound] affects the reaction [CGA protein results in increased expression of ADAMTS1 mRNA] (PMID 33316053)
- [diethyl phthalate co-treated with Diethylhexyl Phthalate co-treated with Dibutyl Phthalate co-treated with diisononyl phthalate co-treated with diisobutyl phthalate co-treated with the compound] inhibits the reaction [CGA protein results in increased expression of ADAMTS1 mRNA] (PMID 33316053)
- [diethyl phthalate co-treated with Diethylhexyl Phthalate co-treated with diisononyl phthalate co-treated with Dibutyl Phthalate co-treated with diisobutyl phthalate co-treated with the compound] affects the expression of ADAMTS2 mRNA (PMID 39150890)
- [Diethylhexyl Phthalate co-treated with Dibutyl Phthalate co-treated with the compound co-treated with 4-nonylphenol co-treated with 4-tert-octylphenol] results in increased expression of ADAR mRNA (PMID 28611354)
- [diethyl phthalate co-treated with Diethylhexyl Phthalate co-treated with diisononyl phthalate co-treated with Dibutyl Phthalate co-treated with diisobutyl phthalate co-treated with the compound] affects the expression of ADGRL1 mRNA (PMID 39150890)
- [1-Methyl-3-isobutylxanthine co-treated with the compound co-treated with INS protein] results in increased expression of ADIPOQ mRNA (PMID 26820058)
- [1-Methyl-3-isobutylxanthine co-treated with the compound co-treated with INS protein] results in increased expression of ADIPOQ protein (PMID 26820058)
- the compound promotes the reaction [[INS protein co-treated with Dexamethasone co-treated with 1-Methyl-3-isobutylxanthine] results in increased expression of ADIPOQ mRNA] (PMID 28595985)
- Curcumin inhibits the reaction [the compound promotes the reaction [[INS protein co-treated with Dexamethasone co-treated with 1-Methyl-3-isobutylxanthine] results in increased expression of ADIPOQ mRNA]] (PMID 28595985)
- [diethyl phthalate co-treated with Dibutyl Phthalate co-treated with diisobutyl phthalate co-treated with Diethylhexyl Phthalate co-treated with the compound co-treated with diisononyl phthalate] results in increased expression of ADIPOQ mRNA (PMID 37021957)
- [diethyl phthalate co-treated with Diethylhexyl Phthalate co-treated with Dibutyl Phthalate co-treated with diisobutyl phthalate co-treated with diisononyl phthalate co-treated with the compound] results in decreased secretion of ADIPOQ protein (PMID 38954831)
- [diethyl phthalate co-treated with Dibutyl Phthalate co-treated with diisobutyl phthalate co-treated with Diethylhexyl Phthalate co-treated with the compound co-treated with diisononyl phthalate] results in decreased expression of ADRB3 mRNA (PMID 37021957)
- [diethyl phthalate co-treated with Diethylhexyl Phthalate co-treated with diisononyl phthalate co-treated with Dibutyl Phthalate co-treated with diisobutyl phthalate co-treated with the compound] affects the expression of AKAP1 mRNA (PMID 39150890)
- [bisphenol A co-treated with Diethylhexyl Phthalate co-treated with Dibutyl Phthalate co-treated with the compound co-treated with diethyl phthalate co-treated with di-n-octyl phthalate co-treated with diisodecyl phthalate co-treated with diisononyl phthalate] results in increased phosphorylation of AKT1 protein (PMID 35739755)
- [bisphenol A co-treated with Diethylhexyl Phthalate co-treated with Dibutyl Phthalate co-treated with the compound co-treated with diethyl phthalate co-treated with di-n-octyl phthalate co-treated with diisodecyl phthalate co-treated with diisononyl phthalate] results in increased phosphorylation of AKT2 protein (PMID 35739755)
- [bisphenol A co-treated with Diethylhexyl Phthalate co-treated with Dibutyl Phthalate co-treated with the compound co-treated with diethyl phthalate co-treated with di-n-octyl phthalate co-treated with diisodecyl phthalate co-treated with diisononyl phthalate] results in increased phosphorylation of AKT3 protein (PMID 35739755)
- [diethyl phthalate co-treated with Diethylhexyl Phthalate co-treated with Dibutyl Phthalate co-treated with diisononyl phthalate co-treated with diisobutyl phthalate co-treated with the compound] results in increased expression of ALDH1A1 mRNA (PMID 30768133)
- [diethyl phthalate co-treated with Diethylhexyl Phthalate co-treated with diisononyl phthalate co-treated with Dibutyl Phthalate co-treated with diisobutyl phthalate co-treated with the compound] affects the expression of ALDH1A2 mRNA (PMID 39150890)
- [bisphenol A co-treated with Diethylhexyl Phthalate co-treated with Dibutyl Phthalate co-treated with the compound co-treated with diethyl phthalate co-treated with di-n-octyl phthalate co-treated with diisodecyl phthalate co-treated with diisononyl phthalate] results in increased expression of ALPL protein (PMID 35739755)
- [diethyl phthalate co-treated with Diethylhexyl Phthalate co-treated with diisononyl phthalate co-treated with Dibutyl Phthalate co-treated with diisobutyl phthalate co-treated with the compound] affects the expression of AMPD3 mRNA (PMID 39150890)
- [diethyl phthalate co-treated with Diethylhexyl Phthalate co-treated with Dibutyl Phthalate co-treated with diisobutyl phthalate co-treated with diisononyl phthalate co-treated with the compound] results in decreased secretion of ANGPT2 protein (PMID 38954831)
- [diethyl phthalate co-treated with Diethylhexyl Phthalate co-treated with Dibutyl Phthalate co-treated with diisobutyl phthalate co-treated with diisononyl phthalate co-treated with the compound] results in decreased secretion of ANGPTL3 protein (PMID 38954831)
- [diethyl phthalate co-treated with Diethylhexyl Phthalate co-treated with diisononyl phthalate co-treated with Dibutyl Phthalate co-treated with diisobutyl phthalate co-treated with the compound] results in increased expression of ANGPTL4 mRNA (PMID 39150890)
- [diethyl phthalate co-treated with Diethylhexyl Phthalate co-treated with diisononyl phthalate co-treated with Dibutyl Phthalate co-treated with diisobutyl phthalate co-treated with the compound] affects the expression of ANKRD50 mRNA (PMID 39150890)
- [diethyl phthalate co-treated with Diethylhexyl Phthalate co-treated with diisononyl phthalate co-treated with Dibutyl Phthalate co-treated with diisobutyl phthalate co-treated with the compound] affects the expression of ANPEP mRNA (PMID 39150890)
- [diethyl phthalate co-treated with Diethylhexyl Phthalate co-treated with diisononyl phthalate co-treated with Dibutyl Phthalate co-treated with diisobutyl phthalate co-treated with the compound] affects the expression of ANTXR1 mRNA (PMID 39150890)
- [bisphenol A co-treated with Diethylhexyl Phthalate co-treated with diethyl phthalate co-treated with diisononyl phthalate co-treated with di-n-octyl phthalate co-treated with Dibutyl Phthalate co-treated with the compound co-treated with diisodecyl phthalate] results in increased expression of APAF1 mRNA (PMID 37364641)
- [diethyl phthalate co-treated with Diethylhexyl Phthalate co-treated with diisononyl phthalate co-treated with Dibutyl Phthalate co-treated with diisobutyl phthalate co-treated with the compound] affects the expression of APC2 mRNA (PMID 39150890)
- [diethyl phthalate co-treated with Diethylhexyl Phthalate co-treated with diisononyl phthalate co-treated with Dibutyl Phthalate co-treated with diisobutyl phthalate co-treated with the compound] affects the expression of APLP1 mRNA (PMID 39150890)
- [diethyl phthalate co-treated with Diethylhexyl Phthalate co-treated with diisononyl phthalate co-treated with Dibutyl Phthalate co-treated with diisobutyl phthalate co-treated with the compound] affects the expression of APLP2 mRNA (PMID 39150890)
- [diethyl phthalate co-treated with Diethylhexyl Phthalate co-treated with diisononyl phthalate co-treated with Dibutyl Phthalate co-treated with diisobutyl phthalate co-treated with the compound] affects the expression of APOE mRNA (PMID 39150890)
- [diethyl phthalate co-treated with Diethylhexyl Phthalate co-treated with diisononyl phthalate co-treated with Dibutyl Phthalate co-treated with diisobutyl phthalate co-treated with the compound] affects the expression of AQP7 mRNA (PMID 39150890)
- [diethyl phthalate co-treated with Diethylhexyl Phthalate co-treated with diisononyl phthalate co-treated with Dibutyl Phthalate co-treated with diisobutyl phthalate co-treated with the compound] affects the expression of ARHGAP18 mRNA (PMID 39150890)
- [diethyl phthalate co-treated with Diethylhexyl Phthalate co-treated with diisononyl phthalate co-treated with Dibutyl Phthalate co-treated with diisobutyl phthalate co-treated with the compound] affects the expression of ARHGAP6 mRNA (PMID 39150890)
- [diethyl phthalate co-treated with Diethylhexyl Phthalate co-treated with diisononyl phthalate co-treated with Dibutyl Phthalate co-treated with diisobutyl phthalate co-treated with the compound] affects the expression of ARHGEF2 mRNA (PMID 39150890)
- [diethyl phthalate co-treated with Diethylhexyl Phthalate co-treated with diisononyl phthalate co-treated with Dibutyl Phthalate co-treated with diisobutyl phthalate co-treated with the compound] affects the expression of ARRDC3 mRNA (PMID 39150890)
- [diethyl phthalate co-treated with Diethylhexyl Phthalate co-treated with diisononyl phthalate co-treated with Dibutyl Phthalate co-treated with diisobutyl phthalate co-treated with the compound] affects the expression of ARRDC4 mRNA (PMID 39150890)
- [diethyl phthalate co-treated with Diethylhexyl Phthalate co-treated with diisononyl phthalate co-treated with Dibutyl Phthalate co-treated with diisobutyl phthalate co-treated with the compound] affects the expression of ARXES2 mRNA (PMID 39150890)
- [diethyl phthalate co-treated with Diethylhexyl Phthalate co-treated with diisononyl phthalate co-treated with Dibutyl Phthalate co-treated with diisobutyl phthalate co-treated with the compound] affects the expression of ATF3 mRNA (PMID 39150890)
- [bisphenol A co-treated with Diethylhexyl Phthalate co-treated with diethyl phthalate co-treated with diisononyl phthalate co-treated with di-n-octyl phthalate co-treated with Dibutyl Phthalate co-treated with the compound co-treated with diisodecyl phthalate] results in increased expression of ATF4 mRNA (PMID 37364641)
- [diethyl phthalate co-treated with Diethylhexyl Phthalate co-treated with diisononyl phthalate co-treated with Dibutyl Phthalate co-treated with diisobutyl phthalate co-treated with the compound] affects the expression of ATP10D mRNA (PMID 39150890)
- [diethyl phthalate co-treated with Diethylhexyl Phthalate co-treated with diisononyl phthalate co-treated with Dibutyl Phthalate co-treated with diisobutyl phthalate co-treated with the compound] affects the expression of B3GLCT mRNA (PMID 39150890)
- [diethyl phthalate co-treated with Dibutyl Phthalate co-treated with diisobutyl phthalate co-treated with Diethylhexyl Phthalate co-treated with the compound co-treated with diisononyl phthalate] results in decreased expression of BAD mRNA (PMID 39947446)
- [bisphenol A co-treated with Diethylhexyl Phthalate co-treated with diethyl phthalate co-treated with diisononyl phthalate co-treated with di-n-octyl phthalate co-treated with Dibutyl Phthalate co-treated with the compound co-treated with diisodecyl phthalate] results in increased expression of BAK1 mRNA (PMID 37364641)
- [bisphenol A co-treated with Diethylhexyl Phthalate co-treated with Dibutyl Phthalate co-treated with the compound co-treated with diethyl phthalate co-treated with di-n-octyl phthalate co-treated with diisodecyl phthalate co-treated with diisononyl phthalate] results in increased expression of BAX protein (PMID 35739755)
- [bisphenol A co-treated with Diethylhexyl Phthalate co-treated with diethyl phthalate co-treated with diisononyl phthalate co-treated with di-n-octyl phthalate co-treated with Dibutyl Phthalate co-treated with the compound co-treated with diisodecyl phthalate] results in increased expression of BAX protein (PMID 37364641)
- [diethyl phthalate co-treated with Dibutyl Phthalate co-treated with diisobutyl phthalate co-treated with Diethylhexyl Phthalate co-treated with the compound co-treated with diisononyl phthalate] results in increased expression of BAX mRNA (PMID 37021957)
- [diethyl phthalate co-treated with Diethylhexyl Phthalate co-treated with Dibutyl Phthalate co-treated with diisononyl phthalate co-treated with diisobutyl phthalate co-treated with the compound] results in decreased expression of BAX mRNA (PMID 28013214)
- [diethyl phthalate co-treated with Diethylhexyl Phthalate co-treated with diisononyl phthalate co-treated with Dibutyl Phthalate co-treated with diisobutyl phthalate co-treated with the compound] affects the expression of BCAM mRNA (PMID 39150890)
- [bisphenol A co-treated with Diethylhexyl Phthalate co-treated with Dibutyl Phthalate co-treated with the compound co-treated with diethyl phthalate co-treated with di-n-octyl phthalate co-treated with diisodecyl phthalate co-treated with diisononyl phthalate] results in decreased expression of BCL2 protein (PMID 35739755)
- [bisphenol A co-treated with Diethylhexyl Phthalate co-treated with diethyl phthalate co-treated with diisononyl phthalate co-treated with di-n-octyl phthalate co-treated with Dibutyl Phthalate co-treated with the compound co-treated with diisodecyl phthalate] results in decreased expression of BCL2 protein (PMID 37364641)
- [diethyl phthalate co-treated with Dibutyl Phthalate co-treated with diisobutyl phthalate co-treated with Diethylhexyl Phthalate co-treated with the compound co-treated with diisononyl phthalate] results in increased expression of BCL2 mRNA (PMID 37021957)
- [diethyl phthalate co-treated with Diethylhexyl Phthalate co-treated with Dibutyl Phthalate co-treated with diisononyl phthalate co-treated with diisobutyl phthalate co-treated with the compound] results in increased expression of BCL2 mRNA (PMID 28013214)
- [diethyl phthalate co-treated with Dibutyl Phthalate co-treated with diisobutyl phthalate co-treated with Diethylhexyl Phthalate co-treated with the compound co-treated with diisononyl phthalate] results in increased expression of BCL2L10 mRNA (PMID 37021957)
- [diethyl phthalate co-treated with Diethylhexyl Phthalate co-treated with diisononyl phthalate co-treated with Dibutyl Phthalate co-treated with diisobutyl phthalate co-treated with the compound] affects the expression of BCL6 mRNA (PMID 39150890)
- [diethyl phthalate co-treated with Diethylhexyl Phthalate co-treated with diisononyl phthalate co-treated with Dibutyl Phthalate co-treated with diisobutyl phthalate co-treated with the compound] affects the expression of BDNF mRNA (PMID 39150890)
- [diethyl phthalate co-treated with Diethylhexyl Phthalate co-treated with diisononyl phthalate co-treated with Dibutyl Phthalate co-treated with diisobutyl phthalate co-treated with the compound] affects the expression of BEX2 mRNA (PMID 39150890)
- [diethyl phthalate co-treated with Diethylhexyl Phthalate co-treated with diisononyl phthalate co-treated with Dibutyl Phthalate co-treated with diisobutyl phthalate co-treated with the compound] affects the expression of BHLHE40 mRNA (PMID 39150890)
- [diethyl phthalate co-treated with Diethylhexyl Phthalate co-treated with diisononyl phthalate co-treated with Dibutyl Phthalate co-treated with diisobutyl phthalate co-treated with the compound] affects the expression of BHLHE41 mRNA (PMID 39150890)
- [diethyl phthalate co-treated with Diethylhexyl Phthalate co-treated with diisononyl phthalate co-treated with Dibutyl Phthalate co-treated with diisobutyl phthalate co-treated with the compound] affects the expression of BHMT mRNA (PMID 39150890)
- [diethyl phthalate co-treated with Diethylhexyl Phthalate co-treated with diisononyl phthalate co-treated with Dibutyl Phthalate co-treated with diisobutyl phthalate co-treated with the compound] affects the expression of BID mRNA (PMID 39150890)
- [diethyl phthalate co-treated with Diethylhexyl Phthalate co-treated with diisononyl phthalate co-treated with Dibutyl Phthalate co-treated with diisobutyl phthalate co-treated with the compound] affects the expression of BNIP3 mRNA (PMID 39150890)
- [diethyl phthalate co-treated with Dibutyl Phthalate co-treated with diisobutyl phthalate co-treated with Diethylhexyl Phthalate co-treated with the compound co-treated with diisononyl phthalate] results in decreased expression of BOK mRNA (PMID 39947446)
- [diethyl phthalate co-treated with Diethylhexyl Phthalate co-treated with diisononyl phthalate co-treated with Dibutyl Phthalate co-treated with diisobutyl phthalate co-treated with the compound] affects the expression of BRSK1 mRNA (PMID 39150890)
- [diethyl phthalate co-treated with Diethylhexyl Phthalate co-treated with diisononyl phthalate co-treated with Dibutyl Phthalate co-treated with diisobutyl phthalate co-treated with the compound] affects the expression of BTG2 mRNA (PMID 39150890)
- [diethyl phthalate co-treated with Diethylhexyl Phthalate co-treated with diisononyl phthalate co-treated with Dibutyl Phthalate co-treated with diisobutyl phthalate co-treated with the compound] affects the expression of BZW1 mRNA (PMID 39150890)
- [diethyl phthalate co-treated with Diethylhexyl Phthalate co-treated with Dibutyl Phthalate co-treated with diisobutyl phthalate co-treated with diisononyl phthalate co-treated with the compound] affects the expression of and affects the secretion of C5 protein (PMID 38954831)
- [diethyl phthalate co-treated with Diethylhexyl Phthalate co-treated with diisononyl phthalate co-treated with Dibutyl Phthalate co-treated with diisobutyl phthalate co-treated with the compound] affects the expression of CAMKK1 mRNA (PMID 39150890)
- [diethyl phthalate co-treated with Diethylhexyl Phthalate co-treated with diisononyl phthalate co-treated with Dibutyl Phthalate co-treated with diisobutyl phthalate co-treated with the compound] affects the expression of CAND2 mRNA (PMID 39150890)
- [diethyl phthalate co-treated with Dibutyl Phthalate co-treated with diisobutyl phthalate co-treated with Diethylhexyl Phthalate co-treated with the compound co-treated with diisononyl phthalate] results in increased expression of CASP2 mRNA (PMID 37021957)
- [bisphenol A co-treated with Diethylhexyl Phthalate co-treated with Dibutyl Phthalate co-treated with the compound co-treated with diethyl phthalate co-treated with di-n-octyl phthalate co-treated with diisodecyl phthalate co-treated with diisononyl phthalate] results in increased expression of CASP3 protein (PMID 35739755)
- the compound results in increased expression of and results in increased activity of CASP3 protein (PMID 29029336)
- [Diethylhexyl Phthalate co-treated with Dibutyl Phthalate co-treated with the compound co-treated with 4-nonylphenol co-treated with 4-tert-octylphenol] results in increased activity of CASP3 protein (PMID 28611354)
- [Diethylhexyl Phthalate co-treated with Dibutyl Phthalate co-treated with the compound co-treated with 4-nonylphenol co-treated with 4-tert-octylphenol] results in increased expression of and results in increased activity of CASP3 protein (PMID 29029336)
- [diethyl phthalate co-treated with Dibutyl Phthalate co-treated with Diethylhexyl Phthalate co-treated with the compound co-treated with diisobutyl phthalate co-treated with diisononyl phthalate] results in decreased expression of CASP3 mRNA (PMID 37839492)
- [diethyl phthalate co-treated with Dibutyl Phthalate co-treated with diisobutyl phthalate co-treated with Diethylhexyl Phthalate co-treated with the compound co-treated with diisononyl phthalate] results in decreased expression of CASP3 mRNA (PMID 39947446)
- [bisphenol A co-treated with Diethylhexyl Phthalate co-treated with Dibutyl Phthalate co-treated with the compound co-treated with diethyl phthalate co-treated with di-n-octyl phthalate co-treated with diisodecyl phthalate co-treated with diisononyl phthalate] results in increased expression of CASP8 protein (PMID 35739755)
- [bisphenol A co-treated with Diethylhexyl Phthalate co-treated with diethyl phthalate co-treated with diisononyl phthalate co-treated with di-n-octyl phthalate co-treated with Dibutyl Phthalate co-treated with the compound co-treated with diisodecyl phthalate] results in increased expression of CASP8 protein (PMID 37364641)
- [diethyl phthalate co-treated with Dibutyl Phthalate co-treated with diisobutyl phthalate co-treated with Diethylhexyl Phthalate co-treated with the compound co-treated with diisononyl phthalate] results in decreased expression of CASP8 mRNA (PMID 39947446)
- [diethyl phthalate co-treated with Diethylhexyl Phthalate co-treated with Dibutyl Phthalate co-treated with diisononyl phthalate co-treated with diisobutyl phthalate co-treated with the compound] results in decreased expression of CASP8 mRNA (PMID 28013214)
- [bisphenol A co-treated with Diethylhexyl Phthalate co-treated with Dibutyl Phthalate co-treated with the compound co-treated with diethyl phthalate co-treated with di-n-octyl phthalate co-treated with diisodecyl phthalate co-treated with diisononyl phthalate] results in increased expression of CASP9 protein (PMID 35739755)

Compound: butylbenzyl phthalate (MeSH C027561)
